SMAP1: innate immunity interactions
Curated in InnateDB. Organism: Homo sapiens.

- APP physically associates with SMAP1 (physical association). protein array, PMID 21832049